Signalling family: Glutamate signalling (part 2 of 2)
Organism: Homo sapiens
Source: CellChatDB v2

Ligand -> receptor pairs (+ joins subunits):
1. SLC1A1+GLS2 -> GRM7 (non-protein signaling; PMID 24155668, 14612154)
2. SLC1A2+GLS2 -> GRM7 (non-protein signaling; PMID 24155668, 14612154)
3. SLC1A3+GLS2 -> GRM7 (non-protein signaling; PMID 24155668, 14612154)
4. SLC1A6+GLS2 -> GRM7 (non-protein signaling; PMID 24155668, 14612154)
5. SLC1A7+GLS2 -> GRM7 (non-protein signaling; PMID 24155668, 14612154)
6. SLC17A6+GLS -> GRM8 (non-protein signaling; PMID 24155668, 14612154)
7. SLC17A7+GLS -> GRM8 (non-protein signaling; PMID 24155668, 14612154)
8. SLC17A8+GLS -> GRM8 (non-protein signaling; PMID 24155668, 14612154)
9. SLC1A1+GLS -> GRM8 (non-protein signaling; PMID 24155668, 14612154)
10. SLC1A2+GLS -> GRM8 (non-protein signaling; PMID 24155668, 14612154)
11. SLC1A3+GLS -> GRM8 (non-protein signaling; PMID 24155668, 14612154)
12. SLC1A6+GLS -> GRM8 (non-protein signaling; PMID 24155668, 14612154)
13. SLC1A7+GLS -> GRM8 (non-protein signaling; PMID 24155668, 14612154)
14. SLC17A6+GLS2 -> GRM8 (non-protein signaling; PMID 24155668, 14612154)
15. SLC17A7+GLS2 -> GRM8 (non-protein signaling; PMID 24155668, 14612154)
16. SLC17A8+GLS2 -> GRM8 (non-protein signaling; PMID 24155668, 14612154)
17. SLC1A1+GLS2 -> GRM8 (non-protein signaling; PMID 24155668, 14612154)
18. SLC1A2+GLS2 -> GRM8 (non-protein signaling; PMID 24155668, 14612154)
19. SLC1A3+GLS2 -> GRM8 (non-protein signaling; PMID 24155668, 14612154)
20. SLC1A6+GLS2 -> GRM8 (non-protein signaling; PMID 24155668, 14612154)
21. SLC1A7+GLS2 -> GRM8 (non-protein signaling; PMID 24155668, 14612154)
22. SLC17A6+GLS -> GRIK1+GRIK4 (non-protein signaling; PMID 24155668, 31776169, 32594024)
23. SLC17A6+GLS -> GRIK2+GRIK4 (non-protein signaling; PMID 24155668, 31776169, 32594024)
24. SLC17A6+GLS -> GRIK3+GRIK4 (non-protein signaling; PMID 24155668, 31776169, 32594024)
25. SLC17A6+GLS -> GRIK1+GRIK5 (non-protein signaling; PMID 24155668, 31776169, 32594024)
26. SLC17A6+GLS -> GRIK2+GRIK5 (non-protein signaling; PMID 24155668, 31776169, 32594024)
27. SLC17A6+GLS -> GRIK3+GRIK5 (non-protein signaling; PMID 24155668, 31776169, 32594024)
28. SLC17A6+GLS -> GRIN1+GRIN2A (non-protein signaling; PMID 24155668, 31776169, 32594024)
29. SLC17A6+GLS -> GRIN1+GRIN2B (non-protein signaling; PMID 24155668, 31776169, 32594024)
30. SLC17A6+GLS -> GRIN1+GRIN2C (non-protein signaling; PMID 24155668, 31776169, 32594024)
31. SLC17A6+GLS -> GRIN1+GRIN2D (non-protein signaling; PMID 24155668, 31776169, 32594024)
32. SLC17A7+GLS -> GRIK1+GRIK4 (non-protein signaling; PMID 24155668, 31776169, 32594024)
33. SLC17A7+GLS -> GRIK2+GRIK4 (non-protein signaling; PMID 24155668, 31776169, 32594024)
34. SLC17A7+GLS -> GRIK3+GRIK4 (non-protein signaling; PMID 24155668, 31776169, 32594024)
35. SLC17A7+GLS -> GRIK1+GRIK5 (non-protein signaling; PMID 24155668, 31776169, 32594024)
36. SLC17A7+GLS -> GRIK2+GRIK5 (non-protein signaling; PMID 24155668, 31776169, 32594024)
37. SLC17A7+GLS -> GRIK3+GRIK5 (non-protein signaling; PMID 24155668, 31776169, 32594024)
38. SLC17A7+GLS -> GRIN1+GRIN2A (non-protein signaling; PMID 24155668, 31776169, 32594024)
39. SLC17A7+GLS -> GRIN1+GRIN2B (non-protein signaling; PMID 24155668, 31776169, 32594024)
40. SLC17A7+GLS -> GRIN1+GRIN2C (non-protein signaling; PMID 24155668, 31776169, 32594024)
41. SLC17A7+GLS -> GRIN1+GRIN2D (non-protein signaling; PMID 24155668, 31776169, 32594024)
42. SLC17A8+GLS -> GRIK1+GRIK4 (non-protein signaling; PMID 24155668, 31776169, 32594024)
43. SLC17A8+GLS -> GRIK2+GRIK4 (non-protein signaling; PMID 24155668, 31776169, 32594024)
44. SLC17A8+GLS -> GRIK3+GRIK4 (non-protein signaling; PMID 24155668, 31776169, 32594024)
45. SLC17A8+GLS -> GRIK1+GRIK5 (non-protein signaling; PMID 24155668, 31776169, 32594024)
46. SLC17A8+GLS -> GRIK2+GRIK5 (non-protein signaling; PMID 24155668, 31776169, 32594024)
47. SLC17A8+GLS -> GRIK3+GRIK5 (non-protein signaling; PMID 24155668, 31776169, 32594024)
48. SLC17A8+GLS -> GRIN1+GRIN2A (non-protein signaling; PMID 24155668, 31776169, 32594024)
49. SLC17A8+GLS -> GRIN1+GRIN2B (non-protein signaling; PMID 24155668, 31776169, 32594024)
50. SLC17A8+GLS -> GRIN1+GRIN2C (non-protein signaling; PMID 24155668, 31776169, 32594024)
51. SLC17A8+GLS -> GRIN1+GRIN2D (non-protein signaling; PMID 24155668, 31776169, 32594024)
52. SLC1A1+GLS -> GRIK1+GRIK4 (non-protein signaling; PMID 24155668, 31776169, 32594024)
53. SLC1A1+GLS -> GRIK2+GRIK4 (non-protein signaling; PMID 24155668, 31776169, 32594024)
54. SLC1A1+GLS -> GRIK3+GRIK4 (non-protein signaling; PMID 24155668, 31776169, 32594024)
55. SLC1A1+GLS -> GRIK1+GRIK5 (non-protein signaling; PMID 24155668, 31776169, 32594024)
56. SLC1A1+GLS -> GRIK2+GRIK5 (non-protein signaling; PMID 24155668, 31776169, 32594024)
57. SLC1A1+GLS -> GRIK3+GRIK5 (non-protein signaling; PMID 24155668, 31776169, 32594024)
58. SLC1A1+GLS -> GRIN1+GRIN2A (non-protein signaling; PMID 24155668, 31776169, 32594024)
59. SLC1A1+GLS -> GRIN1+GRIN2B (non-protein signaling; PMID 24155668, 31776169, 32594024)
60. SLC1A1+GLS -> GRIN1+GRIN2C (non-protein signaling; PMID 24155668, 31776169, 32594024)
61. SLC1A1+GLS -> GRIN1+GRIN2D (non-protein signaling; PMID 24155668, 31776169, 32594024)
62. SLC1A2+GLS -> GRIK1+GRIK4 (non-protein signaling; PMID 24155668, 31776169, 32594024)
63. SLC1A2+GLS -> GRIK2+GRIK4 (non-protein signaling; PMID 24155668, 31776169, 32594024)
64. SLC1A2+GLS -> GRIK3+GRIK4 (non-protein signaling; PMID 24155668, 31776169, 32594024)
65. SLC1A2+GLS -> GRIK1+GRIK5 (non-protein signaling; PMID 24155668, 31776169, 32594024)
66. SLC1A2+GLS -> GRIK2+GRIK5 (non-protein signaling; PMID 24155668, 31776169, 32594024)
67. SLC1A2+GLS -> GRIK3+GRIK5 (non-protein signaling; PMID 24155668, 31776169, 32594024)
68. SLC1A2+GLS -> GRIN1+GRIN2A (non-protein signaling; PMID 24155668, 31776169, 32594024)
69. SLC1A2+GLS -> GRIN1+GRIN2B (non-protein signaling; PMID 24155668, 31776169, 32594024)
70. SLC1A2+GLS -> GRIN1+GRIN2C (non-protein signaling; PMID 24155668, 31776169, 32594024)
71. SLC1A2+GLS -> GRIN1+GRIN2D (non-protein signaling; PMID 24155668, 31776169, 32594024)
72. SLC1A3+GLS -> GRIK1+GRIK4 (non-protein signaling; PMID 24155668, 31776169, 32594024)
73. SLC1A3+GLS -> GRIK2+GRIK4 (non-protein signaling; PMID 24155668, 31776169, 32594024)
74. SLC1A3+GLS -> GRIK3+GRIK4 (non-protein signaling; PMID 24155668, 31776169, 32594024)
75. SLC1A3+GLS -> GRIK1+GRIK5 (non-protein signaling; PMID 24155668, 31776169, 32594024)
76. SLC1A3+GLS -> GRIK2+GRIK5 (non-protein signaling; PMID 24155668, 31776169, 32594024)
77. SLC1A3+GLS -> GRIK3+GRIK5 (non-protein signaling; PMID 24155668, 31776169, 32594024)
78. SLC1A3+GLS -> GRIN1+GRIN2A (non-protein signaling; PMID 24155668, 31776169, 32594024)
79. SLC1A3+GLS -> GRIN1+GRIN2B (non-protein signaling; PMID 24155668, 31776169, 32594024)
80. SLC1A3+GLS -> GRIN1+GRIN2C (non-protein signaling; PMID 24155668, 31776169, 32594024)
81. SLC1A3+GLS -> GRIN1+GRIN2D (non-protein signaling; PMID 24155668, 31776169, 32594024)
82. SLC1A6+GLS -> GRIK1+GRIK4 (non-protein signaling; PMID 24155668, 31776169, 32594024)
83. SLC1A6+GLS -> GRIK2+GRIK4 (non-protein signaling; PMID 24155668, 31776169, 32594024)
84. SLC1A6+GLS -> GRIK3+GRIK4 (non-protein signaling; PMID 24155668, 31776169, 32594024)
85. SLC1A6+GLS -> GRIK1+GRIK5 (non-protein signaling; PMID 24155668, 31776169, 32594024)
86. SLC1A6+GLS -> GRIK2+GRIK5 (non-protein signaling; PMID 24155668, 31776169, 32594024)
87. SLC1A6+GLS -> GRIK3+GRIK5 (non-protein signaling; PMID 24155668, 31776169, 32594024)
88. SLC1A6+GLS -> GRIN1+GRIN2A (non-protein signaling; PMID 24155668, 31776169, 32594024)
89. SLC1A6+GLS -> GRIN1+GRIN2B (non-protein signaling; PMID 24155668, 31776169, 32594024)
90. SLC1A6+GLS -> GRIN1+GRIN2C (non-protein signaling; PMID 24155668, 31776169, 32594024)
91. SLC1A6+GLS -> GRIN1+GRIN2D (non-protein signaling; PMID 24155668, 31776169, 32594024)
92. SLC1A7+GLS -> GRIK1+GRIK4 (non-protein signaling; PMID 24155668, 31776169, 32594024)
93. SLC1A7+GLS -> GRIK2+GRIK4 (non-protein signaling; PMID 24155668, 31776169, 32594024)
94. SLC1A7+GLS -> GRIK3+GRIK4 (non-protein signaling; PMID 24155668, 31776169, 32594024)
95. SLC1A7+GLS -> GRIK1+GRIK5 (non-protein signaling; PMID 24155668, 31776169, 32594024)
96. SLC1A7+GLS -> GRIK2+GRIK5 (non-protein signaling; PMID 24155668, 31776169, 32594024)
97. SLC1A7+GLS -> GRIK3+GRIK5 (non-protein signaling; PMID 24155668, 31776169, 32594024)
98. SLC1A7+GLS -> GRIN1+GRIN2A (non-protein signaling; PMID 24155668, 31776169, 32594024)
99. SLC1A7+GLS -> GRIN1+GRIN2B (non-protein signaling; PMID 24155668, 31776169, 32594024)
100. SLC1A7+GLS -> GRIN1+GRIN2C (non-protein signaling; PMID 24155668, 31776169, 32594024)
101. SLC1A7+GLS -> GRIN1+GRIN2D (non-protein signaling; PMID 24155668, 31776169, 32594024)
102. SLC17A6+GLS2 -> GRIK1+GRIK4 (non-protein signaling; PMID 24155668, 31776169, 32594024)
103. SLC17A6+GLS2 -> GRIK2+GRIK4 (non-protein signaling; PMID 24155668, 31776169, 32594024)
104. SLC17A6+GLS2 -> GRIK3+GRIK4 (non-protein signaling; PMID 24155668, 31776169, 32594024)
105. SLC17A6+GLS2 -> GRIK1+GRIK5 (non-protein signaling; PMID 24155668, 31776169, 32594024)
106. SLC17A6+GLS2 -> GRIK2+GRIK5 (non-protein signaling; PMID 24155668, 31776169, 32594024)
107. SLC17A6+GLS2 -> GRIK3+GRIK5 (non-protein signaling; PMID 24155668, 31776169, 32594024)
108. SLC17A6+GLS2 -> GRIN1+GRIN2A (non-protein signaling; PMID 24155668, 31776169, 32594024)
109. SLC17A6+GLS2 -> GRIN1+GRIN2B (non-protein signaling; PMID 24155668, 31776169, 32594024)
110. SLC17A6+GLS2 -> GRIN1+GRIN2C (non-protein signaling; PMID 24155668, 31776169, 32594024)
111. SLC17A6+GLS2 -> GRIN1+GRIN2D (non-protein signaling; PMID 24155668, 31776169, 32594024)
112. SLC17A7+GLS2 -> GRIK1+GRIK4 (non-protein signaling; PMID 24155668, 31776169, 32594024)
113. SLC17A7+GLS2 -> GRIK2+GRIK4 (non-protein signaling; PMID 24155668, 31776169, 32594024)
114. SLC17A7+GLS2 -> GRIK3+GRIK4 (non-protein signaling; PMID 24155668, 31776169, 32594024)
115. SLC17A7+GLS2 -> GRIK1+GRIK5 (non-protein signaling; PMID 24155668, 31776169, 32594024)
116. SLC17A7+GLS2 -> GRIK2+GRIK5 (non-protein signaling; PMID 24155668, 31776169, 32594024)
117. SLC17A7+GLS2 -> GRIK3+GRIK5 (non-protein signaling; PMID 24155668, 31776169, 32594024)
118. SLC17A7+GLS2 -> GRIN1+GRIN2A (non-protein signaling; PMID 24155668, 31776169, 32594024)
119. SLC17A7+GLS2 -> GRIN1+GRIN2B (non-protein signaling; PMID 24155668, 31776169, 32594024)
120. SLC17A7+GLS2 -> GRIN1+GRIN2C (non-protein signaling; PMID 24155668, 31776169, 32594024)
121. SLC17A7+GLS2 -> GRIN1+GRIN2D (non-protein signaling; PMID 24155668, 31776169, 32594024)
122. SLC17A8+GLS2 -> GRIK1+GRIK4 (non-protein signaling; PMID 24155668, 31776169, 32594024)
123. SLC17A8+GLS2 -> GRIK2+GRIK4 (non-protein signaling; PMID 24155668, 31776169, 32594024)
124. SLC17A8+GLS2 -> GRIK3+GRIK4 (non-protein signaling; PMID 24155668, 31776169, 32594024)
125. SLC17A8+GLS2 -> GRIK1+GRIK5 (non-protein signaling; PMID 24155668, 31776169, 32594024)
126. SLC17A8+GLS2 -> GRIK2+GRIK5 (non-protein signaling; PMID 24155668, 31776169, 32594024)
127. SLC17A8+GLS2 -> GRIK3+GRIK5 (non-protein signaling; PMID 24155668, 31776169, 32594024)
128. SLC17A8+GLS2 -> GRIN1+GRIN2A (non-protein signaling; PMID 24155668, 31776169, 32594024)
129. SLC17A8+GLS2 -> GRIN1+GRIN2B (non-protein signaling; PMID 24155668, 31776169, 32594024)
130. SLC17A8+GLS2 -> GRIN1+GRIN2C (non-protein signaling; PMID 24155668, 31776169, 32594024)
131. SLC17A8+GLS2 -> GRIN1+GRIN2D (non-protein signaling; PMID 24155668, 31776169, 32594024)
132. SLC1A1+GLS2 -> GRIK1+GRIK4 (non-protein signaling; PMID 24155668, 31776169, 32594024)
133. SLC1A1+GLS2 -> GRIK2+GRIK4 (non-protein signaling; PMID 24155668, 31776169, 32594024)
134. SLC1A1+GLS2 -> GRIK3+GRIK4 (non-protein signaling; PMID 24155668, 31776169, 32594024)
135. SLC1A1+GLS2 -> GRIK1+GRIK5 (non-protein signaling; PMID 24155668, 31776169, 32594024)
136. SLC1A1+GLS2 -> GRIK2+GRIK5 (non-protein signaling; PMID 24155668, 31776169, 32594024)
137. SLC1A1+GLS2 -> GRIK3+GRIK5 (non-protein signaling; PMID 24155668, 31776169, 32594024)
138. SLC1A1+GLS2 -> GRIN1+GRIN2A (non-protein signaling; PMID 24155668, 31776169, 32594024)
139. SLC1A1+GLS2 -> GRIN1+GRIN2B (non-protein signaling; PMID 24155668, 31776169, 32594024)
140. SLC1A1+GLS2 -> GRIN1+GRIN2C (non-protein signaling; PMID 24155668, 31776169, 32594024)
141. SLC1A1+GLS2 -> GRIN1+GRIN2D (non-protein signaling; PMID 24155668, 31776169, 32594024)
142. SLC1A2+GLS2 -> GRIK1+GRIK4 (non-protein signaling; PMID 24155668, 31776169, 32594024)
143. SLC1A2+GLS2 -> GRIK2+GRIK4 (non-protein signaling; PMID 24155668, 31776169, 32594024)
144. SLC1A2+GLS2 -> GRIK3+GRIK4 (non-protein signaling; PMID 24155668, 31776169, 32594024)
145. SLC1A2+GLS2 -> GRIK1+GRIK5 (non-protein signaling; PMID 24155668, 31776169, 32594024)
146. SLC1A2+GLS2 -> GRIK2+GRIK5 (non-protein signaling; PMID 24155668, 31776169, 32594024)
147. SLC1A2+GLS2 -> GRIK3+GRIK5 (non-protein signaling; PMID 24155668, 31776169, 32594024)
148. SLC1A2+GLS2 -> GRIN1+GRIN2A (non-protein signaling; PMID 24155668, 31776169, 32594024)
149. SLC1A2+GLS2 -> GRIN1+GRIN2B (non-protein signaling; PMID 24155668, 31776169, 32594024)
150. SLC1A2+GLS2 -> GRIN1+GRIN2C (non-protein signaling; PMID 24155668, 31776169, 32594024)
151. SLC1A2+GLS2 -> GRIN1+GRIN2D (non-protein signaling; PMID 24155668, 31776169, 32594024)
152. SLC1A3+GLS2 -> GRIK1+GRIK4 (non-protein signaling; PMID 24155668, 31776169, 32594024)
153. SLC1A3+GLS2 -> GRIK2+GRIK4 (non-protein signaling; PMID 24155668, 31776169, 32594024)
154. SLC1A3+GLS2 -> GRIK3+GRIK4 (non-protein signaling; PMID 24155668, 31776169, 32594024)
155. SLC1A3+GLS2 -> GRIK1+GRIK5 (non-protein signaling; PMID 24155668, 31776169, 32594024)
156. SLC1A3+GLS2 -> GRIK2+GRIK5 (non-protein signaling; PMID 24155668, 31776169, 32594024)
157. SLC1A3+GLS2 -> GRIK3+GRIK5 (non-protein signaling; PMID 24155668, 31776169, 32594024)
158. SLC1A3+GLS2 -> GRIN1+GRIN2A (non-protein signaling; PMID 24155668, 31776169, 32594024)
159. SLC1A3+GLS2 -> GRIN1+GRIN2B (non-protein signaling; PMID 24155668, 31776169, 32594024)
160. SLC1A3+GLS2 -> GRIN1+GRIN2C (non-protein signaling; PMID 24155668, 31776169, 32594024)
161. SLC1A3+GLS2 -> GRIN1+GRIN2D (non-protein signaling; PMID 24155668, 31776169, 32594024)
162. SLC1A6+GLS2 -> GRIK1+GRIK4 (non-protein signaling; PMID 24155668, 31776169, 32594024)
163. SLC1A6+GLS2 -> GRIK2+GRIK4 (non-protein signaling; PMID 24155668, 31776169, 32594024)
164. SLC1A6+GLS2 -> GRIK3+GRIK4 (non-protein signaling; PMID 24155668, 31776169, 32594024)
165. SLC1A6+GLS2 -> GRIK1+GRIK5 (non-protein signaling; PMID 24155668, 31776169, 32594024)
166. SLC1A6+GLS2 -> GRIK2+GRIK5 (non-protein signaling; PMID 24155668, 31776169, 32594024)
167. SLC1A6+GLS2 -> GRIK3+GRIK5 (non-protein signaling; PMID 24155668, 31776169, 32594024)
168. SLC1A6+GLS2 -> GRIN1+GRIN2A (non-protein signaling; PMID 24155668, 31776169, 32594024)
169. SLC1A6+GLS2 -> GRIN1+GRIN2B (non-protein signaling; PMID 24155668, 31776169, 32594024)
170. SLC1A6+GLS2 -> GRIN1+GRIN2C (non-protein signaling; PMID 24155668, 31776169, 32594024)
171. SLC1A6+GLS2 -> GRIN1+GRIN2D (non-protein signaling; PMID 24155668, 31776169, 32594024)
172. SLC1A7+GLS2 -> GRIK1+GRIK4 (non-protein signaling; PMID 24155668, 31776169, 32594024)
173. SLC1A7+GLS2 -> GRIK2+GRIK4 (non-protein signaling; PMID 24155668, 31776169, 32594024)
174. SLC1A7+GLS2 -> GRIK3+GRIK4 (non-protein signaling; PMID 24155668, 31776169, 32594024)
175. SLC1A7+GLS2 -> GRIK1+GRIK5 (non-protein signaling; PMID 24155668, 31776169, 32594024)
176. SLC1A7+GLS2 -> GRIK2+GRIK5 (non-protein signaling; PMID 24155668, 31776169, 32594024)
177. SLC1A7+GLS2 -> GRIK3+GRIK5 (non-protein signaling; PMID 24155668, 31776169, 32594024)
178. SLC1A7+GLS2 -> GRIN1+GRIN2A (non-protein signaling; PMID 24155668, 31776169, 32594024)
179. SLC1A7+GLS2 -> GRIN1+GRIN2B (non-protein signaling; PMID 24155668, 31776169, 32594024)
180. SLC1A7+GLS2 -> GRIN1+GRIN2C (non-protein signaling; PMID 24155668, 31776169, 32594024)
181. SLC1A7+GLS2 -> GRIN1+GRIN2D (non-protein signaling; PMID 24155668, 31776169, 32594024)

Ligand-side genes: CBLN1 (Cerebellin-1); GLS (Glutaminase kidney isoform, mitochondrial); GLS2 (Glutaminase liver isoform, mitochondrial); NRXN1 (Neurexin-1); SLC17A6 (Vesicular glutamate transporter 2); SLC17A7 (Vesicular glutamate transporter 1); SLC17A8 (Vesicular glutamate transporter 3); SLC1A1 (Excitatory amino acid transporter 3); SLC1A2 (Excitatory amino acid transporter 2); SLC1A3 (Excitatory amino acid transporter 1); SLC1A6 (Excitatory amino acid transporter 4); SLC1A7 (Excitatory amino acid transporter 5)
Receptor genes: GRIA1 (Glutamate receptor 1); GRIA2 (Glutamate receptor 2); GRIA3 (Glutamate receptor 3); GRIA4 (Glutamate receptor 4); GRID2 (Glutamate receptor ionotropic, delta-2); GRIK1 (Glutamate receptor ionotropic, kainate 1); GRIK2 (Glutamate receptor ionotropic, kainate 2); GRIK3 (Glutamate receptor ionotropic, kainate 3); GRIK4 (Glutamate receptor ionotropic, kainate 4); GRIK5 (Glutamate receptor ionotropic, kainate 5); GRIN1 (Glutamate receptor ionotropic, NMDA 1); GRIN2A (Glutamate receptor ionotropic, NMDA 2A); GRIN2B (Glutamate receptor ionotropic, NMDA 2B); GRIN2C (Glutamate receptor ionotropic, NMDA 2C); GRIN2D (Glutamate receptor ionotropic, NMDA 2D); GRM1 (Metabotropic glutamate receptor 1); GRM2 (Metabotropic glutamate receptor 2); GRM3 (Metabotropic glutamate receptor 3); GRM4 (Metabotropic glutamate receptor 4); GRM5 (Metabotropic glutamate receptor 5); GRM6 (Metabotropic glutamate receptor 6); GRM7 (Metabotropic glutamate receptor 7); GRM8 (Metabotropic glutamate receptor 8)